Reaction catalysed:
- a di-trans,poly-cis-dolichyl diphosphate + [phosphate](n) = [phosphate](n+1) + a di-trans,poly-cis-dolichyl phosphate
Rhea reactions: a di-trans,poly-cis-dolichyl diphosphate + [phosphate](n) = [phosphate](n+1) + a di-trans,poly-cis-dolichyl phosphate (RHEA:19417)

This is EC 2.7.4.20, dolichyl-diphosphate--polyphosphate phosphotransferase.
Class: Transferases (EC 2.-.-.-) > Transferring phosphorus-containing groups (EC 2.7.-.-) > Phosphotransferases with a phosphate group as acceptor (EC 2.7.4.-)
